Relations of Homo sapiens RIT2 in NCI Pathway Interaction Database, through Pathway Commons
The pairs below are inferred automatically from reactions and complexes. Any citations are for those, not for the pair itself.

RIT2 controls phosphorylation of BRAF [PMID 1386920, 9560161, 11278445, 12917261, 15632082, 16157584].